# STOM
Type: protein
Organism: Homo sapiens
Identifier: P27105
Protein name: Stomatin

Targets:
1. STOM down-regulates the activity of SLC2A1 by binding. PMID 10562431
2. STOM is a component of 4.1 complex (complex). PMID 33187473